C1a-C1b:*-O1a:C2b-C1b; C2b-C1b:*-*:C1a+C2b-C1b+C1b; C2b-C1b:*-*:C2b+C5a-C1b+C5a
KEGG reaction class RC03277 (atom-type changes at the reaction centre, the different atoms and the matched atoms)

Substrate-product pairs:
* Crotonoyl-CoA / 4-Hydroxybutyryl-CoA

Reactions:
* 4-Hydroxybutyryl-CoA <=> Crotonoyl-CoA + H2O (R10782)

Pathways:
* Butanoate metabolism (rn00650)
* Other carbon fixation pathways (rn00720)
* Metabolic pathways (rn01100)
* Microbial metabolism in diverse environments (rn01120)
* Carbon metabolism (rn01200)

Orthologs:
* 4-hydroxybutyryl-CoA dehydratase / vinylacetyl-CoA-Delta-isomerase [EC:4.2.1.120 5.3.3.3] (K14534)
